Non-canonical polycomb repressive complex 1.5, RING1-RYBP-CKIIA1-A2 variant
Organism: Homo sapiens
Complex Portal accession: CPX-7582
Also called: ncPRC1.5 complex; Non-canonical PRC1 complex

Acts as a transcriptional activator. Lacks ubiquitin ligase activity potentially due to phosphorylation by casein kinase 2. The neuronal transcription factor AUTS2, recruits the EP300 transcriptional co-activator to promote gene activation.

Properties: The RING1 and PCGF component associate through extensive contacts between partially hydrophilic surfaces of their RING fingers, forming a heterodimeric RING ubiquitin ligase.

Gene Ontology: chromatin (GO:0000785); heterochromatin formation (GO:0031507); PRC1 complex (GO:0035102); positive regulation of DNA-templated transcription (GO:0045893)

Components:
- the complex Casein kinase II complex, CSNK2A1-CNSK2A2 variant (CPX-2437)
- RING1 (E3 ubiquitin-protein ligase RING1, UniProt Q06587)
- PCGF5 (Polycomb group RING finger protein 5, UniProt Q86SE9)
- RYBP (RING1 and YY1-binding protein, UniProt Q8N488)
- AUTS2 (Autism susceptibility gene 2 protein, UniProt Q8WXX7)

All protein subunits: AUTS2, CSNK2A1, CSNK2A2, CSNK2B, PCGF5, RING1, RYBP
EC: 2.7.11.1
Rhea reactions: RHEA:46608, RHEA:17989
Evidence: biological system reconstruction evidence based on inference from background scientific knowledge used in manual assertion (ECO:0005547)
References: PMID 25519132, PMID 33202645, PMID 35431798, PMID 22325352